Network: Transport of CMP-N-acetylneuraminate
KEGG network element N00828, Homo sapiens
Type: Reference

Definition:
CMP-Neu5Ac -- SLC35A1 -> CMP-Neu5Ac(Golgi)

Steps:
Step 1: CMP-Neu5Ac (CMP-N-acetylneuraminate) is converted or moved to CMP-Neu5Ac(Golgi) (CMP-N-acetylneuraminate) by SLC35A1.

Metabolites:
* CMP-N-acetylneuraminate (G10616)

Genes:
* SLC35A1; solute carrier family 35 member A1 (GeneID 10559)

Network maps:
* N-Glycan biosynthesis (nt06015)
